Enzyme: rubber cis-polyprenylcistransferase
EC 2.5.1.20
Class: Transferases > Transferring alkyl or aryl groups, other than methyl groups > Transferring alkyl or aryl groups, other than methyl groups (only sub-subclass identified to date)
Systematic name: polycis-polyprenyl-diphosphate:isopentenyl-diphosphate polyprenylcistransferase
Also called: rubber allyltransferase; rubber transferase; isopentenyl pyrophosphate cis-1,4-polyisoprenyl transferase; cis-prenyl transferase; rubber polymerase; rubber prenyltransferase

Reaction
- polycis-polyprenyl diphosphate + isopentenyl diphosphate = diphosphate + a polycis-polyprenyl diphosphate longer by one C5 unit

Reactions in KEGG
- n Isopentenyl diphosphate <=> cis-1,4-Polyisoprene + n Diphosphate (R03917)
- poly-cis-Polyprenyl diphosphate + Isopentenyl diphosphate <=> poly-cis-Polyprenyl diphosphate longer by one C5 unit + Diphosphate (R08400)

Substrates
- polycis-polyprenyl diphosphate; isopentenyl diphosphate

Products
- diphosphate; polycis-polyprenyl diphosphate longer by one C5 unit

Pathways
- Terpenoid backbone biosynthesis (map00900)

Comment
- Rubber particles act as acceptor.

History
- EC 2.5.1.20 created 1976

References
- Archer BL and Cockbain EG. Rubber transferase from Hevea brasiliensis latex. Methods Enzymol 15:476-480 (1969)
- McMullen AI and McSweeney GP. The biosynthesis of rubber: Incorporation of isopentenyl pyrophosphate into purified rubber particles by a soluble latex serum enzyme. Biochem J 101:42-47 (1966) PMID:16742418
